RHEA:62092: 1,2-di-(9Z-octadecenoyl)-sn-glycero-3-diphosphate + H2O = 1,2-di-(9Z-octadecenoyl)-sn-glycero-3-phosphate + phosphate + H(+)

Left side:
- 1,2-di-(9Z-octadecenoyl)-sn-glycero-3-diphosphate [1,2-dioleoyl-sn-glycero-3-diphosphate(3−)]: CHEBI:145439; formula C39H71O11P2, charge -3; SMILES CCCCCCCC/C=C\CCCCCCCC(=O)OC[C@H](COP(=O)([O-])OP(=O)([O-])[O-])OC(=O)CCCCCCC/C=C\CCCCCCCC
- H2O [water]: CHEBI:15377; formula H2O, charge 0; SMILES O
Right side:
- 1,2-di-(9Z-octadecenoyl)-sn-glycero-3-phosphate [1,2-dioleoyl-sn-glycero-3-phosphate(2−)]: CHEBI:74546; formula C39H71O8P, charge -2; SMILES CCCCCCCC/C=C\CCCCCCCC(=O)OC[C@H](COP(=O)([O-])[O-])OC(=O)CCCCCCC/C=C\CCCCCCCC
- phosphate [hydrogenphosphate]: CHEBI:43474; formula HO4P, charge -2; SMILES O=P([O-])([O-])O
- H(+) [hydron]: CHEBI:15378; formula H, charge 1; SMILES [H+]
Reaction SMILES (left to right): [H][C@@](COC(=O)CCCCCCC/C=C\CCCCCCCC)(COP(=O)([O-])OP(=O)([O-])[O-])OC(=O)CCCCCCC/C=C\CCCCCCCC.[H]O[H]>>CCCCCCCC/C=C\CCCCCCCC(=O)OC[C@H](COP(=O)([O-])[O-])OC(=O)CCCCCCC/C=C\CCCCCCCC.O=P([O-])([O-])O.[H+]
Status: approved, chemically balanced.
Gene Ontology function: GO:0000810 diacylglycerol diphosphate phosphatase activity
Specific form of: a 1,2-diacyl-sn-glycerol 3-diphosphate + H2O = a 1,2-diacyl-sn-glycero-3-phosphate + phosphate + H(+) (RHEA:27449)

Literature: PMID:10359651
